Compound: 4-Hexyloxyphenol
KEGG compound C14305

Properties
* Formula: C12H18O2
* Exact mass: 194.1307
* Mol weight: 194.2701

Cross-references
* CAS: 18979-55-0
* PubChem: 17395305
* ChEBI: 34407
* NIKKAJI: J27.313I
